Ligand: Nlgn1
Organism: Mus musculus
Protein name: Neuroligin-1

Receptors in cell-cell communication lists:
- Nrxn1 (Neurexin-1): listed by Baccin 2020, Cain 2020, CellTalkDB, ConnectomeDB2025, LIANA mouse consensus, NicheNet v1, OmniPath ligrecextra, Skelly 2018; inferred from the human pair; stimulation; membrane ligand; curators' verdict: not expressed; PMID 8576240, 14522992, 16242404, 18923512, 12796785, 22750515
- Nrxn2 (Neurexin-2): listed by Baccin 2020, Cain 2020, CellTalkDB, ConnectomeDB2025, LIANA mouse consensus, NicheNet v1, OmniPath ligrecextra, Skelly 2018; inferred from the human pair; predicted; stimulation; membrane ligand; curators' verdict: not expressed; PMID 7736595, 8576240, 18923512
- Nrxn3 (Neurexin-3): listed by Baccin 2020, Cain 2020, CellTalkDB, ConnectomeDB2025, NicheNet v1, OmniPath ligrecextra, Skelly 2018; inferred from the human pair; membrane ligand; curators' verdict: not expressed; PMID 8576240
- Cntnap1 (Contactin-associated protein 1): listed by NicheNet v1; predicted